Ly96
Organism: Mus musculus
Protein name: Lymphocyte antigen 96

Ligands in cell-cell communication lists:
- Sftpd (Pulmonary surfactant-associated protein D): listed by Cain 2020, CellTalkDB, ConnectomeDB2025, LIANA mouse consensus, OmniPath ligrecextra, Skelly 2018; inferred from the human pair; PMID 22675254, 18991397, 18990700
- Bgn (Biglycan): listed by Cain 2020, LIANA mouse consensus, OmniPath ligrecextra, Skelly 2018; PMID 32196115
- Hmgb1 (High mobility group protein B1): listed by CellTalkDB, ConnectomeDB2025, NicheNet v1; inferred from the human pair; predicted; PMID 25559892
- S100a8 (Protein S100-A8): listed by CellTalkDB, ConnectomeDB2025; inferred from the human pair; PMID 17767165
- Cd14 (Monocyte differentiation antigen CD14): listed by CellTalkDB; PMID 14517279, 28115037
- Cirbp (Cold-inducible RNA-binding protein): listed by ConnectomeDB2025; PMID 24097189
- Hsp90b1 (Endoplasmin): listed by ConnectomeDB2025; inferred from the human pair; PMID 11912201
- Sftpa1 (Pulmonary surfactant-associated protein A): listed by ConnectomeDB2025; inferred from the human pair; PMID 16754682